Regulated entity: TPH1
Type: protein
Organism: Homo sapiens
Identifier: P17752
Protein name: Tryptophan 5-hydroxylase 1

Curated causal relations that act on it:
1. PRKACA (cAMP-dependent protein kinase catalytic subunit alpha) up-regulates the activity of TPH1 by phosphorylation at Ser58 (RKSKRRNsEFEIFVD).
  Evidence (PMID 9109552; in vitro): The activation of tryptophan hydroxylase by protein kinase A is mediated by the phosphorylation of serine-58 within the regulatory domain of the enzyme.